Reaction: 2 nitric oxide + H(+) + NADP(+) + 2 L-citrulline + 2 H2O = 3 O2 + NADPH + 2 L-arginine
Mass and charge balanced.
Compounds:
- nitric oxide (MNXM1107902; chebi:16480), NO, charge 0, SMILES [N]=O
- H(+) (MNXM1; mnx:PROTON), H, charge 1, SMILES [H+]
- NADP(+) (MNXM5; chebi:58349), C21H25N7O17P3, charge -3, SMILES NC(=O)C1=CC=C[N+]([C@@H]2O[C@H](COP(=O)([O-])OP(=O)([O-])OC[C@H]3O[C@@H](N4C=NC5=C4N=CN=C5N)[C@H](OP(=O)([O-])[O-])[C@@H]3O)[C@@H](O)[C@H]2O)=C1
- L-citrulline (MNXM732471; chebi:57743), C6H13N3O3, charge 0, SMILES NC(=O)NCCC[C@H]([NH3+])C(=O)[O-]
- H2O (WATER; mnx:WATER), H2O, charge 0, SMILES [H]O[H]
- O2 (MNXM735438; chebi:15379), O2, charge 0, SMILES O=O
- NADPH (MNXM738702; chebi:57783), C21H26N7O17P3, charge -4, SMILES NC(=O)C1=CN([C@@H]2O[C@H](COP(=O)([O-])OP(=O)([O-])OC[C@H]3O[C@@H](N4C=NC5=C4N=CN=C5N)[C@H](OP(=O)([O-])[O-])[C@@H]3O)[C@@H](O)[C@H]2O)C=CC1
- L-arginine (MNXM739527; chebi:32682), C6H15N4O2, charge 1, SMILES NC(=[NH2+])NCCC[C@H]([NH3+])C(=O)[O-]

The same reaction in each source database:
- ModelSEED: NADPH + 3 O2 + 2 L-Arginine = 2 H2O + NADP + H+ + 2 Citrulline + 2 NO

Names: L-Arginine,NADPH:oxygen oxidoreductase (nitric-oxide-forming); nitric-oxide synthase (NADPH)
EC numbers: 1.14.13.39 (nitric-oxide synthase (NADPH))
Source identifiers: ModelSEED rxn00399
MetaNetX MNXR134221
